Pathway: fatty acid biosynthesis
Organism: Prochlorococcus marinus (strain MIT 9215)

Class: Lipid metabolism

Member: Acyl carrier protein, gene acpP (P9215_18821), UniProt A8G7B4
  Location: Cytoplasm
  Function: Carrier of the growing fatty acid chain in fatty acid biosynthesis.
  Evidence for the pathway: by sequence model
Member: Beta-ketoacyl-[acyl-carrier-protein] synthase III, gene fabH (P9215_01531), UniProt A8G2E1, EC 2.3.1.180
  malonyl-[ACP] + acetyl-CoA + H(+) = 3-oxobutanoyl-[ACP] + CO2 + CoA [RHEA:12080]
  Location: Cytoplasm
  Evidence for the pathway: by sequence model
